Reaction: L-alanine + a sulfurated [sulfur carrier] = Sulfur-Acceptors + L-cysteine
Not balanced or not checked.
Compounds:
- L-alanine (MNXM1105732; chebi:57972), C3H7NO2, charge 0, SMILES C[C@H]([NH3+])C(=O)[O-]
- a sulfurated [sulfur carrier] (MNXM162398; metacycM:Sulfurated-Sulfur-Acceptors), H4S*, charge 0, SMILES [H]S[*]([H])([H])[H]
- Sulfur-Acceptors (MNXM683359; seedM:cpd28204), *, charge 0, SMILES [*]
- L-cysteine (MNXM738068; chebi:35235), C3H7NO2S, charge 0, SMILES [NH3+][C@@H](CS)C(=O)[O-]

The same reaction in each source database:
- ModelSEED: H+ + L-Cysteine + Sulfur-Acceptors = L-Alanine + Sulfurated-Sulfur-Acceptors

Names: IscS; L-cysteine:acceptor sulfurtransferase; NIFS; NifS; RXN-12588.c; SufS; cysteine desulfurase; cysteine desulfurylase
EC numbers: 2.8.1.7 (cysteine desulfurase)
Source identifiers: ModelSEED rxn23023
MetaNetX MNXR176458
